I3CA (cpd16242) in ModelSEED biochemistry

Synonyms: indol-3-carboxaldehyde

Formed in:
- I3CA [inside] <=> I3CA [outside] (rxn11331)